Organism: Chlorobium phaeovibrioides (strain DSM 265 / 1930) (Prosthecochloris vibrioformis (strain DSM 265))

Sub-pathway: 7,8-dihydroneopterin triphosphate from GTP
Step 1 of 1: GTP cyclohydrolase 1, gene folE (Cvib_1082), UniProt A4SF37, EC 3.5.4.16
  GTP + H2O = 7,8-dihydroneopterin 3'-triphosphate + formate + H(+) [RHEA:17473]
  Evidence for the pathway: by sequence model

Pathway: 7,8-dihydroneopterin triphosphate biosynthesis (cofactor biosynthesis) in Chlorobium phaeovibrioides (strain DSM 265 / 1930) (Prosthecochloris vibrioformis (strain DSM 265)).
